Organism: Escherichia coli K-12 MG1655
EC: 1.4.99.-
Location: Cell inner membrane; Peripheral membrane protein
General function: Involved in D-amino-acid dehydrogenase activity
Specific function: Oxidative deamination of D-amino acids

Reactions
alpha-Amino acid + Water + Acceptor <=> 2-Oxo acid + Ammonia + Reduced acceptor
D-Phenylalanine + Water + Acceptor <=> Phenylpyruvic acid + Ammonia + Reduced acceptor
D-Amino acid + Water + Acceptor <=> 2-Oxo acid + Ammonia + Reduced acceptor
Phenylpyruvic acid + Ammonia + cytochrome c nitrite reductase <=> D-Phenylalanine + Water + cytochrome c nitrite reductase
D-Alanine + Water + an electron-transfer quinone => Ammonium + Pyruvic acid + electron-transfer quinol
A D-amino acid + Water + acceptor => a 2-oxo acid + Ammonia + reduced acceptor

Metabolites
Ammonia; Ammonium; D-Alanine; D-Phenylalanine; FAD; FADH2; Hydroquinone; Phenylpyruvic acid; Pyruvic acid; Quinone; Water

Gene Ontology
Function: catalytic activity; oxidoreductase activity

References
PMID 9278503, PMID 16738553, PMID 7906689, PMID 8905232

Protein: D-amino acid dehydrogenase small subunit (dadA, b1189, UniProt P0A6J5)